A KEGG ortholog group

[Diseases]
* Spondyloepimetaphyseal dysplasia (H02187)
* Hoxha-Aliu syndrome (H02965)

[Functional classification]
* KEGG Orthology (KO) > Brite Hierarchies > Protein families: genetic information processing > Messenger RNA biogenesis
* KEGG Orthology (KO) > Brite Hierarchies > Protein families: genetic information processing > Chromosome and associated proteins
* Messenger RNA biogenesis > Eukaryotic type > mRNA degradation factors > 3'-5' decay > Other 3'-5' decay factors
* Chromosome and associated proteins > Eukaryotic type > Gene silencing > RNA interference (RNAi) pathway > Other RNAi proteins

The ortholog described above: 3'-5' exoribonuclease 1
KEGG ortholog K18416
Symbol: THEX1, ERI1
EC: 3.1.-.-

[Genes in model organisms]
* Homo sapiens (human): ERI1
* Mus musculus (house mouse): Eri1
* Caenorhabditis elegans (nematode): eri-1
* Rattus norvegicus (rat): Eri1
* Danio rerio (zebrafish): eri1
* Schizosaccharomyces pombe (fission yeast): eri1

[References]
* Dominski Z et al. A 3' exonuclease that specifically interacts with the 3' end of histone mRNA. Mol Cell 12:295-305 (2003) doi:10.1016/S1097-2765(03)00278-8
